MNXR133691: N-acyl-aliphatic-L-amino acid amidohydrolase

Reaction: N-acetyl-L-isoleucine + H2O = acetate + L-isoleucine
Mass and charge balanced.
Compounds:
- N-acetyl-L-isoleucine (MNXM1368467; chebi:133735), C8H14NO3, charge -1, SMILES CC[C@H](C)[C@H](NC(C)=O)C(=O)[O-]
- H2O (WATER; mnx:WATER), H2O, charge 0, SMILES [H]O[H]
- acetate (MNXM26; chebi:30089), C2H3O2, charge -1, SMILES CC(=O)[O-]
- L-isoleucine (MNXM728337; chebi:58045), C6H13NO2, charge 0, SMILES CC[C@H](C)[C@H]([NH3+])C(=O)[O-]
EC numbers: 3.5.1.14 (N-acyl-aliphatic-L-amino acid amidohydrolase)

The same reaction in each source database:
- Rhea 81119: N-acetyl-L-isoleucine + H2O = L-isoleucine + acetate
- SABIO-RK 8111: H2O + N-Acetyl-L-isoleucine = L-Isoleucine + Acetate
- VMH acileua: Water + Acetyl Isoleucine (Chemspider Id: 9964364) => Acetate + L-isoleucine
